Organism: Homo sapiens

Regulation collected from pathway and interaction resources:
1. AR (Androgen receptor) regulates transcription of [this gene product] [HTRIdb; PMID 20610535]
2. FOXP3 (Forkhead box protein P3) regulates transcription of [this gene product] [HTRIdb; PMID 20554955]

Intercellular roles and location: plasma membrane, receptor

Target: TRBV17
Identifier: A0A087X0K7
Protein name: Probable non-functional T cell receptor beta variable 17